Tinagl1, tubulointerstitial nephritis antigen-like 1 (Mus musculus)
============================================================

Lipid-related gene in the LIPID MAPS Proteome Database (LMP004523). Gene ID 94242. UniProt Q99JR5.

Synonyms: 1110021J17Rik; AZ-1; AZ1; Arg1; Lcn7; TARP; Tinagl
Alternate names: tubulointerstitial nephritis antigen-like; adrenocortical zonation factor 1; androgen-regulated gene 1 protein; tubulointerstitial nephritis antigen-related protein
Map Location: 4 4 D3
Function: May be implicated in the adrenocortical zonation and in mechanisms for repressing the CYP11B1 gene expression in adrenocortical cells. This is a non catalytic peptidase C1 family protein. {ECO:0000269 PubMed:12600995}.
Induction: Down-regulated in prostate after castration. {ECO:0000269 PubMed:11377975}.
Ptm: Glycosylated. {ECO:0000250}.
Similarity: Belongs to the peptidase C1 family. {ECO:0000255 PROSITE-ProRule:PRU10089}.
Similarity: Contains 1 SMB (somatomedin-B) domain. {ECO:0000305}.
Subcellular Location: Secreted.
Tissue Specificity: Highly expressed in kidney, heart and adrenocortical cells of adrenal glands. Moderately expressed in spleen and liver. Also found in prostate, seminal vesicle, epididymis and testis in male reproductive organs. In adrenal glands is found in the outer cortical regions corresponding to the zona glomerulosa (zG) and the undifferentiated cell zone (zU) (at protein level). {ECO:0000269 PubMed:11377975, ECO:0000269 PubMed:12600995}.
GO function: cysteine-type peptidase activity (IEA); laminin binding (IPI); polysaccharide binding (IEA); scavenger receptor activity (IEA)
GO process: immune response (IEA)
GO component: cytoplasm (IDA); extracellular matrix (IEA); extracellular vesicular exosome (IEA)
Domains: Cysteine peptidase, histidine active site; Peptidase C1A, papain C-terminal; Peptidase_C1A; Somatomedin B domain